An enzyme

## Reaction
- L-lysine = (3R)-3-methyl-D-ornithine

## Reactions in KEGG
- L-Lysine <=> (2R,3R)-3-Methylornithine (R10010)

## Substrates
- L-lysine

## Products
- (3R)-3-methyl-D-ornithine

## Pathways
- Lysine biosynthesis (map00300)
- Metabolic pathways (map01100)
- Microbial metabolism in diverse environments (map01120)

This enzyme is methylornithine synthase.
EC 5.4.99.58
Class: Isomerases > Intramolecular transferases > Transferring other groups
Systematic name: L-lysine carboxy-aminomethylmutase
Also called: PylB

## Comment
- The enzyme is a member of the superfamily of S-adenosyl-L-methionine-dependent radical (radical AdoMet) enzymes. Binds a [4Fe-4S] cluster that is coordinated by 3 cysteines and an exchangeable S-adenosyl-L-methionine molecule. The reaction is part of the biosynthesis pathway of pyrrolysine, a naturally occurring amino acid found in some archaeal methyltransferases.

## Orthologs
- methylornithine synthase (pylB, K16180)

## History
- EC 5.4.99.58 created 2012

## References
- Gaston MA et al. The complete biosynthesis of the genetically encoded amino acid pyrrolysine from lysine. Nature 471:647-50 (2011) PMID:21455182
- Quitterer F et al. Crystal structure of methylornithine synthase (PylB): insights into the pyrrolysine biosynthesis. Angew Chem Int Ed Engl 51:1339-42 (2012) PMID:22095926
